# Fluorene degradation (ec00628)

Organism: Escherichia coli K-12 MG1655
Source: ECMDB

## Proteins
2-keto-4-pentenoate hydratase (mhpD, b0350, P77608); 4-hydroxy-2-oxovalerate aldolase (mhpE, b0352, P51020)

## Metabolites
2-Hydroxy-2,4-pentadienoate; 4-Hydroxy-2-oxopentanoate; Water